MNXR160466: Omega-3 desaturase (18:0/20:5(5Z,8Z,11Z,14Z,17Z))(PC sn-2)

Reaction: Phosphatidylcholine(18:0/20:4(5Z,8Z,11Z,14Z)) + 2 NADH + 2 Ferricytochrome b5 + O2 = Phosphatidylcholine(18:0/20:5(5Z,8Z,11Z,14Z,17Z)) + 2 Ferrocytochrome b5 + 2 NAD(+) + 2 H2O
Not balanced or not checked.
Compounds:
- Phosphatidylcholine(18:0/20:4(5Z,8Z,11Z,14Z)) (MNXM1093758; biggM:pc180204n6)
- NADH (MNXM10; chebi:57945), C21H27N7O14P2, charge -2, SMILES NC(=O)C1=CN([C@@H]2O[C@H](COP(=O)([O-])OP(=O)([O-])OC[C@H]3O[C@@H](N4C=NC5=C4N=CN=C5N)[C@H](O)[C@@H]3O)[C@@H](O)[C@H]2O)C=CC1
- Ferricytochrome b5 (MNXM726596; biggM:ficytb5)
- O2 (MNXM735438; chebi:15379), O2, charge 0, SMILES O=O
- Phosphatidylcholine(18:0/20:5(5Z,8Z,11Z,14Z,17Z)) (MNXM1093759; biggM:pc180205n3)
- Ferrocytochrome b5 (MNXM726614; biggM:focytb5)
- NAD(+) (MNXM8; chebi:57540), C21H26N7O14P2, charge -1, SMILES NC(=O)C1=CC=C[N+]([C@@H]2O[C@H](COP(=O)([O-])OP(=O)([O-])OC[C@H]3O[C@@H](N4C=NC5=C4N=CN=C5N)[C@H](O)[C@@H]3O)[C@@H](O)[C@H]2O)=C1
- H2O (WATER; mnx:WATER), H2O, charge 0, SMILES [H]O[H]

The same reaction in each source database:
- BiGG PCW3DS_STC_EPA_sn2_c (Omega-3 desaturase (18:0/20:5(5Z,8Z,11Z,14Z,17Z))(PC sn-2)): 2 H2O H2O + 2 Nicotinamide adenine dinucleotide + 2 Ferrocytochrome b5 + Phosphatidylcholine(18:0/20:5(5Z,8Z,11Z,14Z,17Z)) = 2 Nicotinamide adenine dinucleotide - reduced + O2 O2 + 2 Ferricytochrome b5 + Phosphatidylcholine(18:0/20:4(5Z,8Z,11Z,14Z))
